Organism: Homo sapiens

Regulation collected from pathway and interaction resources:
- Signalling regulators without a cited paper, each activates [this gene product]: PAK1 [Wang]
- AR (Androgen receptor) regulates transcription of [this gene product] [HTRIdb; PMID 20610535]
- Binding partners, no direction known: AK8 [HuRI, IntAct; PMID 25416956, 32296183]; GPS2 [HPRD, InnateDB, SPIKE; PMID 16189514]; TAB3 [HPRD, HuRI, IntAct, SPIKE; PMID 16189514, 25416956, 32296183, 17145710]

Intercellular roles and location: intracellular

Target: MAP3K7CL
Identifier: P57077
Protein name: MAP3K7 C-terminal-like protein